Organism: Bifidobacterium bifidum NCIMB 41171
Source: RegPrecise 3
Regulator type: RNA regulatory element
Size: 2 genes in 1 operons
Method: comparative genomics reconstruction; positions are relative to the first gene's start codon

Regulated operons:
Operon ribU-ecfAAT
  Element: AAGCAAGTTTCAGGG... at -159 (score 73.1)
  ribU (BbifN4_010100002939): Substrate-specific component RibU of riboflavin ECF transporter
  ecfAAT (BbifN4_010100002934): Duplicated ATPase component of energizing module of riboflavin ECF transporter / Transmembrane component of energizing module of riboflavin ECF transporter / Transmembrane component of energizing module of riboflavin ECF transporter

Regulon: FMN regulon
Biological process: Riboflavin biosynthesis
Effector: Flavin mononucleotide
Regulator family: RF00050
Regulog: FMN - Bifidobacteriaceae
